L-galactose (cpd45230) in ModelSEED biochemistry

formula C6H12O6, charge 0; SMILES O=C[C@@H](O)[C@H](O)[C@H](O)[C@@H](O)CO; InChIKey GZCGUPFRVQAUEE-DPYQTVNSSA-N

MetaCyc L-Galactose

Formed in:
- H+ [outside] + L-galactose [outside] <=> H+ [inside] + L-galactose [inside] (rxn58420)